Reaction: N-Acetylglucosamine 6-phosphate (MNXM1364173) + H2O (WATER) = 2 H(+) (MNXM1) + N-acetyl-beta-D-glucosamine (MNXM2138) + phosphate (MNXM9)
Mass and charge balanced.

The same reaction in each source database:
- SABIO-RK: H2O + N-Acetylglucosamine 6-phosphate = Phosphate + N-Acetylglucosamine

Names: N-acylneuraminate-9-phosphatase
EC numbers: 3.1.3.29 (N-acylneuraminate-9-phosphatase)
Source identifiers: SABIO-RK 10388
MetaNetX MNXR129674
